Research progress of connexin 43 in cardiovascular diseases
Research progress of connexin 43 in cardiovascular diseases. Zhao Xinxin, et al. Front Cardiovasc Med. 2025;12(NA). PMC12411467, F4

Regulation of cardiac fibrosis by the TGF-β signaling pathway

Candidate Homo sapiens genes, from OCR of the figure and alias matching: SMAD2, SMAD3, SMAD4
